1,2-dithiol-3-thione
Rattus norvegicus, Comparative Toxicogenomics Database, MeSH C049325

1,2-dithiol-3-thione results in decreased expression of mRNA:
- Abcb4, Abhd13, Acadsb, Acat2, Acot2, Acsl4, Acsl5, Adgrl2, Adra1b, Aftph, Agrn, Agtr1a, Aif1, Ak3, Akap12, Akap8, Akr1c14, Alas2, Alcam, Alg10, Amd1, Ankfy1, Anxa1, Anxa3, Anxa4, Anxa5, Ap2s1, Ap3m1, Apcs, Apex1, App, Arf6, Arl1, Arl5a, Arl6ip6, Arpc1b, Asah1, Atcay, Ate1, Atp1b1, Atp1b3, Atp2a2, Atp2c1, Atp6ap1, Atp6v1d, Avpr1a, Azin1, Bclaf1, Becn1, Bet1, Bnip3l, Bpnt1, Brcc3, Btd, Btg1, C1d, C1qb, C1qc, C1s, C4bpb, Cacna1d, Cadps2, Cand1, Canx, Capn2, Capza2, Ca3, Cask, Casp3, Casp6, Cast, Cbfb, Nfyb, Ccl3, Ccl5, Ccnd1, Ccng1, Ccnl1, Cd38, Cd47, Cd48, Cd53, Cd63, Cd74, Cd86, Cdh17, Cebpb, Cept1, Cfd, Cfp, Cgrrf1, Chn2, Chordc1, Churc1, Ciao1, Cibar1, Cited2, Clec4f, Cmtm6, Cnbp, Cnn3, Col1a1, Col3a1, Col5a2, Copb2, Coro1a, Cox5b, Cp, Cpq, Cpsf2, Cript, Crot, Crp, Csde1, Cstb, Ctbp1, Ctsl, Ctss, Cxcr5, Cyba, Cycs, Cyp17a1, Cyp1a2, Cyp2b3, Cyp2j3, Cyp3a2, Cyp3a23-3a1, Cyp4b1, Cyp51, Dact2, Dapk3, Dars1, Dbp, Dcaf6, Dcn, Ddx21, Ddx3x, Ddx42, Ddx46, Ddx50, Dhx9, Dio1, Dlgap4, Dmtf1, Dnah1, Dnaja1, Dnaja2, Dnajb9, Dnm2, Dock8, Dock9 (PMID 19162173)
- Dpp4, Dpyd, Dync1i2, Ebp, Ech1, Ednrb, Efna1, Egfl7, Egfr, Egr1, Ehhadh, Eid1, Eif2ak2, Eif2ak3, Eif4e, Eif4g2, Eif5b, Emc8, Eno3, Enpep, Ern1, Etfa, Etfdh, Ets1, Exoc3, Fabp7, Fbln5, Fbxo38, Fcgr2b, Fcgrt, Fdft1, Fdps, Fga, Fgb, Fgfr4, Fgg, Fis1, Fmo1, Foxa3, Foxk2, Frk, Fxyd2, Gabarapl2, Gak, Gas5, Gas6, Gbp2, Gcgr, Gde1, Ggh, Ghr, Glul, Gnai3, Gnb1, Gne, Gnmt, Got1, Gtf2ird1, Gulp1, Gys2, H1f0, H2az2, Hacl1, Hbp1, Hdac2, Hes1, Hif1a, Higd1a, RT1-DMb, Hmgb1, Hmgcr, Hmgcs1, Hnrnpa1, Hnrnpf, Hnrnpk, Homer1, Hook1, Hpd, Hpn, Hprt1, Hsd17b12, Hsp90b1, Hspa13, Hspa4, Hspa5, Hspa9, Id3, Idi1, Ifitm3, Ifngr1, Igf1, Igf2r, Igfals, Igfbp1, Igfbp3, Igg-2a, Il18, Il1a, Il33, Il6r, Ilkap, Immt, Inpp4a, Insig1, Ipo7, Itgb1, Itih4, Itpr1, Ivd, Ivns1abp, Jag2, Jak2, Kbtbd3, Kdm3a, Kif13a, Klf10, Klf9, Klkb1, Klrd1, Kti12, Kyat1, Lama3, Lamp2, Lemd2, Lgals3, Lgr4, Lhx2, Lipa, Lipc, Lrp3, Lrpap1, Lss, Ly86, Lypla1, Lyve1, Mafb, Magt1, Man1a1, Map1lc3b, Map2k1, Mapk6, Mark3, Mat2a, Matr3, Mbl1, Mbl2, Mboat7, Mdfic, Med13l, Med4 (PMID 19162173)
- Metap2, MFSD14A, Mgat2, Mgp, Mms19, Mphosph8, Msmo1, Mt1a, Mt2, Mtch2, Mtfr1, Mxi1, Myadm, Myl12b, Myl6b, Myl9, Myo1b, Naa15, Naa20, Nap1l1, Nat1, Ncoa4, Nek9, Neu2, Nfe2l2, Nfia, Nfib, Nfkbia, Nox4, Nr0b2, Nr1d2, Nr2f1, Nrp1, Ntan1, Nudt4, Nup58, Nutf2, Nxf1, Oat, Obp3, Odc1, Omd, Oxr1, P4ha1, Pafah1b1, Paip1, Pam, Pard3, Pawr, Pbsn, Pcm1, Pcmtd2, Pctp, Pc, Pdcl, Pde2a, Pde3b, Pde6d, Pdhb, Pdp2, Pdzk1, Per2, Pex12, Pex2, Pfkfb1, Phkg2, Pik3c3, Pik3r1, Plaa, Plcb1, Plod1, Plpp3, Pmpcb, Pnn, Pnrc1, Polg2, Polr3a, Pon1, Ppat, Ppm1a, Ppm1b, Ppp1cb, Ppp2ca, Ppp2r2a, Ppp3ca, Ppp6c, Ppt1, Prkacb, Prkcb, Prkch, Prps1, Psma2, Psme4, Pten, Ptk2, Ptp4a1, Ptpn2, Ptpn6, Ptprc, Pura, Pygl, Pzp2, Rab10, Rab11a, Rab1a, Rab28, Rab33b, Rab3ip, Rab5a, Rab5b, Rab6a, Rabggtb, Ralbp1, Rap1b, Rapgef4, Rarb, Rbl2, Rbm25, Rbm39, Renbp, Rev1, Rgn, Rheb, Rnmt, Rpa3, Rph3al, Rps15, Rps6kb1, Rraga, RT1-Ba, RT1-CE12, RT1-Da, RT1-Db1, Rt1-ec2, RT1-N3, RT1-S3, S100a10, Scamp1, Scn2b, Scp2, Sdc1, Sdcbp, Sec11a, Sec62, Selenop, Sephs2, Serinc3, Serinc5, Serp1, Serpina6 (PMID 19162173)
- Serpinf1, Sf3b1, Sfpq, Sh2b3, Sh2d4a, Sh3gl3, Slbp, Slc11a2, Slc22a5, Slc25a10, Slc25a4, Slc25a51, Slc2a1, Slc2a2, Slc2a5, Slc40a1, Slc6a13, Slc8a1, Slco1a1, Smad2, Smad4, Smarcd2, Snap23, Snx4, Socs2, Sorbs2, Sos1, Sparc, Spink1, Spp2, Sptan1, Sqle, Srd5a1, Srd5a2, Srsf5, Ss18, Ssb, Ssbp1, St13, St6gal1, Stat1, Stat3, Stk25, Stk38, Sts, Stx8, SULT1C1, Sult2a1, Sult2a2, Sult2a6, Sumo1, Svil, Tbc1d23, Tbk1, Tc2n, Tcp11l2, Tdo2, Tent4a, Timp2, Tjp1, Tle1, Tmsb10, Tnfsf13, Tnks2, Tns1, Tomm20, Tpp2, Tpst2, Tra2b, Trappc6b, Tspan3, Ttc3, Ttpa, Txnip, Txnl1, Ube2b, Ube2d2, Ube2q2, Ubr5, Ugt1a5, Ulk2, Unc119, Vamp3, Vcam1, Vegfa, Vhl, Vim, Vmp1, Vps29, Wdfy3, Xylt2, Ybx1, Ybx3, Ythdc1, Ythdf3, Ywhaq, Zfand6, Zfp354a, Zfp36, Zfp36l1, Zfp37, Zfp386, Zranb2, Zup1 (PMID 19162173)

1,2-dithiol-3-thione results in increased expression of mRNA:
- A2m, Abcd3, Acaa1a, Acly, Adora2b, Adprh, Adra2c, Agtpbp1, Agxt, Akr1a1, Akr1d1, Akr7a2, Akr7a3, Alb, Aldh1a1, Aldh1l1, Apbb1, Apoe, Aqp6, Aqp8, Art2b, Atp2a1, Atp5po, Bdnf, Ca2, Ca5a, Calb1, Calm1, Camk2d, Capn1, Capns1, Cavin3, Cck, Cckar, Ccl2, Cd36, Cdc42bpb, Cdk5, Cebpa, Cfl1, Chchd6, Chrna3, Chrnd, mt-Co1, Cox6b1, Cox6c, Cox8b, Creg1, Csn3, Cth, Ctla4, Ctrc, Cxxc5, Cyb5r3, Cyp2a1, Cyp2b2, Dcakd, Ddah1, Ddt, Dll1, Dnah6, Dtd1, Edn1, Edn3, Eef1a1, Eef2, Eno1, Ephx1, Erbb2, Erp29, Fabp5, Fasn, Fbp2, Fgf2, Fkbp1a, Fkbp4, Flnc, Ftl1, G0s2, G6pd, Galnt1, Gapdh, Gas7, Gckr, Gda, Gfra2, Gmpr, Gna12, Gnao1, Gpd1, Gpt, Gpx2, Grin3a, Gse1, Gss, Gsta3, Gstm1, Gstk1, Gstm2, Gstp1, Gstt1, Gstt2, Haao, Hadh, Hgf, Hmgb2, Hnf4a, Hrk, Hsd17b6, Hsp90ab1, Htr2a, Htr4, Idh2, Il1b, Il2ra, Il4, Kctd13, Krt16, Lif, Litaf, Lox, Macroh2a1, Mag, Mamdc4, Man2a1, Map1b, Map3k12, Mapk14, Marcks, Mcm6, Mdh1, Me1, Mgmt, Mgst2, Mif, Mlst8, Mpst, Mrpl38, Mxd3, Myl7, Nae1, Ndufa6, Ndufab1, Ndufb8, Nedd4, Neurog3, Ngfr, Notch3, Nppa, Nqo1, Or10al4b (PMID 19162173)
- Orm1, P3h4, Pax6, Pde4a, Pdpn, Pebp1, Pgam1, Pgam2, Phb1, Phgdh, Phldb1, Pip, Pklr, Pla2g2c, Plin2, Polr2a, Prim1, Prkar2a, Prkca, Prkcg, Psmb4, Ptms, Ptov1, Ptpn23, Ptpru, Qpct, Rab14, Rab27a, Rack1, Rfk, Rftn2, Rnase1, Rpl13, Rpl18a, Rpl28, Rpl35, Rpl36, Rpl7a, Rplp0, Rps10, Rps12, Rps24, Rpsa, Rxrb, Sardh, Scaf1, Scly, Sec31a, Shc3, Sigmar1, Slit1, Sqstm1, Srebf1, Sstr1, Stmn4, Tagln3, Tf, Tkfc, Tkt, Tmt1b, Top2a, Tpm1, Tpm3, Trap1, Trappc3, Trib3, Trim63, Triobp, Trpv1, Tuba1a, Tubb5, Uba52, Ugdh, Ugt2b, Ugt2b1, Ugt2b15, Vamp2, Vps33b, Vps45, Zg16 (PMID 19162173)
- Cyp2b15, Cyp3a2, Cyp3a18, Gsta2, Gsta5, Nox4, Ugt2b15, Ugt2b35 (PMID 19695238)
- Gclc, Gsr (PMID 15946642)

1,2-dithiol-3-thione affects the expression of mRNA:
- Gata6, Gclm, Hspd1, Kalrn, Pcmt1, Pde4b, Por, Scd2 (PMID 19162173)

1,2-dithiol-3-thione results in increased expression of protein:
- Akr7a3 (PMID 19168568)

1,2-dithiol-3-thione results in increased expression of:
- Cryz (PMID 7563217)

1,2-dithiol-3-thione results in increased activity of protein:
- Gclc (PMID 12535742)

Interactions in context:
- [1,2-dithiol-3-thione results in increased activity of GCLC protein] which results in decreased susceptibility to Acrolein (PMID 12535742)
